5-Hydroxytryptophol (Homo sapiens): relations recorded in Recon X
These relations were computed from reaction records, so a cited paper may support only one of the underlying steps.

5-Hydroxytryptophol is produced from (5-hydroxyindol-3-yl)acetaldehyde [PMID 10336614].
5-Hydroxytryptophol is used to produce (5-hydroxyindol-3-yl)acetaldehyde [PMID 10336614]; 5-Methoxytryptophol [PMID 7743212, 11821057]; S-adenosyl-L-homocysteine [PMID 7743212, 11821057].
5-Hydroxytryptophol reacts with S-adenosyl-L-methionine [PMID 7743212, 11821057].